Reaction: D-glucose + maltooligosaccharide = maltohexaose
Not balanced or not checked.
Compounds:
- D-glucose (MNXM1364061; chebi:4167), C6H12O6, charge 0, SMILES OC[C@H]1OC(O)[C@H](O)[C@@H](O)[C@@H]1O
- maltooligosaccharide (MNXM61031; chebi:17593)
- maltohexaose (MNXM728029; chebi:27445), C36H62O31, charge 0, SMILES O=C[C@H](O)[C@@H](O)[C@H](O[C@H]1O[C@H](CO)[C@@H](O[C@H]2O[C@H](CO)[C@@H](O[C@H]3O[C@H](CO)[C@@H](O[C@H]4O[C@H](CO)[C@@H](O[C@H]5O[C@H](CO)[C@@H](O)[C@H](O)[C@H]5O)[C@H](O)[C@H]4O)[C@H](O)[C@H]3O)[C@H](O)[C@H]2O)[C@H](O)[C@H]1O)[C@H](O)CO

The same reaction in each source database:
- SABIO-RK: Maltohexaose = D-Glucose + Malto-oligosaccharide

Names: 4-alpha-glucanotransferase
EC numbers: 2.4.1.25 (4-alpha-glucanotransferase)
Source identifiers: SABIO-RK 11566
MetaNetX MNXR130601
